Reaction: L-glutamyl-tRNA(Gln) + L-glutamine + ATP + H2O = ADP + L-glutamate + L-Glutaminyl-tRNA(Gln) + phosphate
Not balanced or not checked.

The same reaction in each source database:
- Rhea: L-glutamyl-tRNA(Gln) + L-glutamine + ATP + H2O = L-glutaminyl-tRNA(Gln) + L-glutamate + ADP + phosphate + H(+)

Names: glutaminyl-tRNA synthase (glutamine-hydrolyzing)
EC numbers: 6.3.5.7 (glutaminyl-tRNA synthase (glutamine-hydrolyzing))
Source identifiers: Rhea 17521
MetaNetX MNXR165884
